Carbachol
Oryctolagus cuniculus, Comparative Toxicogenomics Database, MeSH D002217

Carbachol results in increased secretion of protein modified form:
- SYNC (PMID 16219687)

Interactions in context:
- diacetylmonoxime inhibits the reaction [Carbachol results in increased secretion of SYNC protein modified form] (PMID 16219687)
- ML 7 inhibits the reaction [Carbachol results in increased secretion of SYNC protein modified form] (PMID 16219687)

Effects on cell and tissue processes:
- Carbachol affects regulation of SA node cell action potential, in Sinoatrial Node (PMID 27324778)
- omadacycline inhibits the reaction [Carbachol affects regulation of SA node cell action potential], in Sinoatrial Node (PMID 27324778)
